Caption: NRF2-mediated oxidative-stress response pathway. Red label = upregulated, green label = down regulated. The various shapes of nodes denote the different functions. A duplicated shape means this node contains multiple components. An arrow denotes the pathway direction. A line with a small circle denotes a biological result. Reproduced from Zhan and Desiderio [], with permission from BioMed Central open access journal, copyright remains with the authors
Paper: The use of variations in proteomes to predict, prevent, and personalize treatment for clinically nonfunctional pituitary adenomas. Xianquan Zhan, et al. EPMA J. 2010 Sep;1(3):439-459. PMC3405333, F8
Pathway figure: NRF2-mediated oxidative-stress response pathway
